Type: synthetic organic, approved drug

Targets:
- acetylcholinesterase (Yt blood group) [ACHE] (inhibitor, inhibition; pIC50 5.4; human; PMID 16570913)
- butyrylcholinesterase [BCHE] (inhibitor, inhibition; pIC50 7.4; human; PMID 16570913)

Ligand: rivastigmine